Reaction: UDP (MNXM1102128) + an alpha-D-galactosyl-(1->3)-[alpha-L-fucosyl-(1->2)]-beta-D-galactosyl derivative (MNXM735279) = UDP-alpha-D-galactose (MNXM1104754) + alpha-L-Fucosyl-(1->2)-D-galactosyl-R (MNXM732227)
Not balanced or not checked.
Compounds:
- UDP (MNXM1102128; chebi:58223), C9H11N2O12P2, charge -3, SMILES O=C1C=CN([C@@H]2O[C@H](COP(=O)([O-])OP(=O)([O-])[O-])[C@@H](O)[C@H]2O)C(=O)N1
- an alpha-D-galactosyl-(1->3)-[alpha-L-fucosyl-(1->2)]-beta-D-galactosyl derivative (MNXM735279; chebi:140328), C18H31O15*, charge 0, SMILES [*]O[C@@H]1O[C@H](CO)[C@H](O)[C@H](O[C@H]2O[C@H](CO)[C@H](O)[C@H](O)[C@H]2O)[C@H]1O[C@@H]1O[C@@H](C)[C@@H](O)[C@@H](O)[C@@H]1O
- UDP-alpha-D-galactose (MNXM1104754; chebi:66914), C15H22N2O17P2, charge -2, SMILES O=C1C=CN([C@@H]2O[C@H](COP(=O)([O-])OP(=O)([O-])O[C@H]3O[C@H](CO)[C@H](O)[C@H](O)[C@H]3O)[C@@H](O)[C@H]2O)C(=O)N1
- alpha-L-Fucosyl-(1->2)-D-galactosyl-R (MNXM732227; seedM:cpd02833), C12H21O10*, charge 0, SMILES [*]O[C@@H]1O[C@H](CO)[C@H](O)[C@H](O)[C@H]1O[C@@H]1O[C@@H](C)[C@@H](O)[C@@H](O)[C@@H]1O

The same reaction in each source database:
- ModelSEED: UDP-galactose + alpha-L-Fucosyl-(1->2)-D-galactosyl-R = UDP + alpha-D-galactosyl-(1,3)-[alpha-L-fucosyl-(1,2)]-D-galactoside

Names: UDPgalactose:glycoprotein-alpha-L-fucosyl-(1,2)-D-galactose; R04548; fucosylgalactoside 3-alpha-galactosyltransferase
EC numbers: 2.4.1.37 (fucosylgalactoside 3-alpha-galactosyltransferase)
Source identifiers: ModelSEED rxn06722
MetaNetX MNXR148801
